Pathway figure: ADHD‐like behavior presented in NCX3+/− mice
Paper: Aberrant extracellular dopamine clearance in the prefrontal cortex exhibits ADHD‐like behavior in NCX3 heterozygous mice. Ryo Inagaki, et al. FEBS J. 2024 Dec 03;292(2). PMC11734882, F6
Candidate Homo sapiens genes, from OCR of the figure and alias matching: SLC8A3, DRD1, CFP, CAMK2G, SLC6A3, DRD2, PRKAR1A, PRKAR1B, PRKAR2A, PRKAR2B, PRKACA, PRKACB, PRKACG, PPP1R1B, CREB1, CREB3, CREB5, CREB3L1, CREB3L2, CREB3L3, CREB3L4, CREM, ATF1, ATF2, FOS, PIN1

Caption: Proposed mechanism of ADHD‐like behavior presented in NCX3+/− mice. Results suggest that NCX3 knockdown in dopaminergic neurons of the VTA induces a direct physical interaction between phospho‐CaMKII and DAT, inducing excess extracellular dopamine levels due to the disruption of dopamine clearance in the PFC. In concordance with the increase of extracellular dopamine levels in the PFC, NCX3+/− mice exhibited the activation of dopamine D1 receptor signaling pathways, which promote hyperactivity, cognitive deficit, social dysfunction associated with ADHD. ADHD, attention‐deficit/hyperactivity disorder; CaMKII, calcium/calmodulin‐dependent protein kinase II; D1R, dopamine D1 receptor; D2R, dopamine D2 receptor; DA, dopamine; NXC, sodium‐calcium exchanger; PFC, prefrontal cortex; VTA, ventral tegmental area
